UhpU regulon
Escherichia coli K-12 MG1655, RegulonDB 14.5

Encoded by: uhpU
Also called: UhpU
Regulator type: small RNA
Targets: 2 genes (1 activated, 1 repressed, 0 both)
Sequences: binding site in capitals, flanks in lower case

Regulated transcription units and genes:
- lrhA: lrhA, DNA-binding transcriptional dual regulator LrhA
    repressor, site gctcagtatgAGCCGCCAGtaagtgataa at -18.0 from the first gene; strong evidence (inferred from sequence alignment; inferred from expression pattern; site mutation; inferred from high throughput direct assay). PMID 37843988
- fliC: fliC, flagellar filament structural protein
    activator, site aatatcaacaAGAACCAGTCTGCGCTGTCGAgttctatcga at 68.0 from the first gene; weak evidence (inferred by computational analysis; inferred from expression pattern; inferred from high throughput direct assay). PMID 37843988
